Organism: Cryptococcus deneoformans (strain JEC21 / ATCC MYA-565) (Cryptococcus neoformans var. neoformans serotype D)

Sub-pathway: UMP from orotate
Step 1 of 2: Orotate phosphoribosyltransferase, gene URA5 (CNG03730), UniProt P0CS95, EC 2.4.2.10
  orotidine 5'-phosphate + diphosphate = orotate + 5-phospho-alpha-D-ribose 1-diphosphate [RHEA:10380]

Pathway: UMP biosynthesis via de novo pathway (pyrimidine metabolism) in Cryptococcus deneoformans (strain JEC21 / ATCC MYA-565) (Cryptococcus neoformans var. neoformans serotype D).
